MNXR129852: reaction in the MetaNetX namespace

Reaction: Phe-Tyr (MNXM727879) + H2O (WATER) = L-phenylalanine (MNXM741664) + L-tyrosine (MNXM76)
Not balanced or not checked.
EC numbers: 3.4.13

The same reaction in each source database:
- SABIO-RK 10585: H2O + Phe-Tyr = Tyrosine + Phenylalanine
